Reaction: diphosphate + AMP + L-Methionyl-tRNA(Met) = ATP + L-methionine + elongator tRNAMet
Not balanced or not checked.

The same reaction in each source database:
- SABIO-RK: ATP + L-Methionine + tRNA(Met) = Diphosphate + AMP + L-Methionyl-tRNA(Met)

Names: methionine--tRNA ligase
EC numbers: 6.1.1.10 (methionine--tRNA ligase)
Source identifiers: SABIO-RK 355
MetaNetX MNXR145599
